Organism: Burkholderia ambifaria (strain ATCC BAA-244 / DSM 16087 / CCUG 44356 / LMG 19182 / AMMD) (Burkholderia cepacia (strain AMMD))

Sub-pathway: (R)-pantoate from 3-methyl-2-oxobutanoate
Step 1 of 2: 3-methyl-2-oxobutanoate hydroxymethyltransferase 1, gene panB1 (Bamb_0649), UniProt Q0BI15, EC 2.1.2.11
  (6R)-5,10-methylene-5,6,7,8-tetrahydrofolate + 3-methyl-2-oxobutanoate + H2O = 2-dehydropantoate + (6S)-5,6,7,8-tetrahydrofolate [RHEA:11824]
  Cofactors: Mg(2+)
  Location: Cytoplasm
  Evidence for the pathway: by sequence model
Step 1 of 2: 3-methyl-2-oxobutanoate hydroxymethyltransferase 2, gene panB2 (Bamb_5229), UniProt Q0B4Z6, EC 2.1.2.11
  (6R)-5,10-methylene-5,6,7,8-tetrahydrofolate + 3-methyl-2-oxobutanoate + H2O = 2-dehydropantoate + (6S)-5,6,7,8-tetrahydrofolate [RHEA:11824]
  Cofactors: Mg(2+)
  Location: Cytoplasm
  Evidence for the pathway: by sequence model

Sub-pathway: beta-alanine from L-aspartate
Step 1 of 1: Aspartate 1-decarboxylase, gene panD (Bamb_2490), UniProt Q0BCS7, EC 4.1.1.11
  L-aspartate + H(+) = beta-alanine + CO2 [RHEA:19497]
  Cofactors: pyruvate
  Location: Cytoplasm
  Function: Catalyzes the pyruvoyl-dependent decarboxylation of aspartate to produce beta-alanine.
  Evidence for the pathway: by sequence model

Sub-pathway: (R)-pantothenate from (R)-pantoate and beta-alanine
Step 1 of 1: Pantothenate synthetase, gene panC (Bamb_2489), UniProt Q0BCS8, EC 6.3.2.1
  (R)-pantoate + beta-alanine + ATP = (R)-pantothenate + AMP + diphosphate + H(+) [RHEA:10912]
  Location: Cytoplasm
  Function: Catalyzes the condensation of pantoate with beta-alanine in an ATP-dependent reaction via a pantoyl-adenylate intermediate.
  Evidence for the pathway: by sequence model

Pathway: (R)-pantothenate biosynthesis (cofactor biosynthesis) in Burkholderia ambifaria (strain ATCC BAA-244 / DSM 16087 / CCUG 44356 / LMG 19182 / AMMD) (Burkholderia cepacia (strain AMMD)).
